Target: ATP11B
Organism: Homo sapiens
Identifier: Q9Y2G3
Protein name: Phospholipid-transporting ATPase IF

Regulation collected from pathway and interaction resources:
- AR (Androgen receptor) regulates transcription of ATP11B [HTRIdb; PMID 20610535]
- FOXP3 (Forkhead box protein P3) regulates transcription of ATP11B [HTRIdb; PMID 20554955]

Intercellular roles and location: intracellular, receptor, transmembrane